tyrosine degradation

Organism: Saccharomyces cerevisiae S288C
Source: YeastCyc 27.5

Identifier: PWY3O-4108
Pathway class: L-tyrosine Degradation
Evidence: computational, experimental
References: PMID 13750129, 13546168, 9491082, 9491083

Summary:
While Saccharomyces cerevisiae can use most amino acids as their sole nitrogen source, they can only use a few amino acids as a carbon source to support growth. This is in contrast to most eukaryotes and some fungi, which can metabolize amino acids completely, utilizing them as sole sources of carbon and nitrogen. S. cerevisiae degrade the aromatic amino acids (tyrosine, phenylalanine, and tryptophan) and branched-chain amino acids (valine, leucine, and iso-leucine) via the Ehrlich pathway [PMID 10989420]. This pathway is comprised of the following steps: 1) deamination of the amino acid to the corresponding alpha-keto acid; 2) decarboxylation of the resulting alpha-keto acid to the respective aldehyde; and, 3) reduction of the aldehyde to form the corresponding long chain or complex alcohol, known as a fusel alcohol or fusel oil [PMID 10989420]. Fusel alcohols are important flavor and aroma compounds in yeast-fermented food products and beverages (as reported in [PMID 9546164].

Both the constitutive aromatic aminotransferase I (ARO8p) and the inducible aromatic aminotransferase II (ARO9p) can catalyze the initial reaction in tyrosine degradation [PMID 6763508]. In vitro studies demonstrated that Aro9p is active with phenylpyruvate, pyruvate, or p-hydroxyphenylpyruvate, but not 2-oxoglutarate as the amino acceptor, while Aro8p is active with phenylpyruvate, pyruvate, or 2-oxoglutarate [PMID 6763508]. Aro9p is induced by aromatic amino acids and is subject to nitrogen regulation [PMID 6763508, 10207060].

Reactions in order:
1. L-tyrosine + 2-oxoglutarate <=> 4-hydroxyphenylpyruvate + L-glutamate (EC 2.6.1.1, 2.6.1.57, 2.6.1.5, 2.6.1.27; TYROSINE-AMINOTRANSFERASE-RXN)
   enzyme: L-tyrosine:2-oxoglutarate aminotransferase, encoded by ARO8 (YGL202W); cofactors: pyridoxal 5'-phosphate; evidence: experimental, PMID 9491082
2. L-tyrosine + pyruvate <=> 4-hydroxyphenylpyruvate + L-alanine (EC 2.6.1.58; RXN3O-4157)
   enzyme: L-tyrosine:pyruvate aminotransferase, encoded by ARO9 (YHR137W); evidence: experimental, PMID 9491082
3. H+ + 4-hydroxyphenylpyruvate => CO2 + (4-hydroxyphenyl)acetaldehyde (EC 4.1.1.80; 4.1.1.80-RXN)
   enzyme: 4-hydroxyphenylpyruvate carboxy-lyase, encoded by PDC6 (YGR087C), PDC1 (YLR044C); evidence: experimental, PMID 12499363
   follows step 1
4. H+ + (4-hydroxyphenyl)acetaldehyde + NADH => 4-tyrosol + NAD+ (EC 1.1.1.1; RXN3O-4113)
   enzyme: tyrosol dehydrogenase, encoded by ADH5 (YBR145W), ADH4 (YGL256W), ADH3 (YMR083W); evidence: experimental, PMID 12499363
   enzyme: tyrosol dehydrogenase, encoded by ADH2 (YMR303C); evidence: experimental, PMID 320000
   enzyme: tyrosol:NAD+oxidoreductase, encoded by ADH1 (YOL086C); evidence: experimental, PMID 320000

Genes (10): ARO8, ARO9, PDC6, PDC1, ADH5, ADH4, ADH3, ADH2, ADH1, PDC5
